A KEGG ortholog group

Name of this ortholog: LysR family transcriptional regulator, hca operon transcriptional activator
KEGG ortholog K05817
Symbol: hcaR

Genes in model organisms
- Escherichia coli K-12 MG1655: hcaR
